EC 2.3.1.21: carnitine O-palmitoyltransferase (BRENDA) (part 10 of 12)
Reaction: palmitoyl-CoA + L-carnitine = CoA + L-palmitoylcarnitine

Subunits:
- 86000 MW malonyl-CoA binding protein is a regulatory subunit of the carnitine palmitoyltransferase complex; Rattus norvegicus [Chung 1992]
- CPTo and CPTi are associated with a complex that contains beta-oxidation enzymes; Bos taurus [Kerner 1990]
- CPTo and CPTi are distinct proteins, 90000 MW subunit of liver and 86000 MW subunit of muscle constitutes a component of their respective CPTo system, the 66000 MW subunit of CPTi does not constitute a part of the CPTo system; Rattus norvegicus [Murthy 1990a]
- enzyme is found in large molecular mass complexes that also contain long chain acyl-CoA synthetase and the voltage-dependent anion channel, with strong interaction between the three proteins; Rattus norvegicus [Lee 2011]
- rat liver mitochondria carnitine palmitoyltransferase may be composed of an easily dissociable catalytic unit and a malonyl-CoA sensitivity conferring regulatory component; Rattus norvegicus [Woldegiorgis 1992]
- x * 20000, CPT I and II, SDS-PAGE; Pisum sativum [Masterson 2000]
- x * 30000, SDS-PAGE; Rattus norvegicus [Console 2014]
- x * 66000, SDS-PAGE, Western blot analysis; Macrobrachium borellii [Lavarias 2009]
- x * 67000, SDS-PAGE; Bos taurus [Clarke 1981, Ramsay 1988]
- x * 68000, SDS-PAGE; Bos taurus [Kerner 1990]
- x * 68000, liver, CTP II; Rattus norvegicus [Ghadiminejad 1989]
- x * 69200, SDS-PAGE; Rattus norvegicus [Miyazawa 1983]
- x * 70000, recombinant CPT II, SDS-PAGE; Rattus norvegicus [De Vries 1997]
- x * 82000, L-CPT I, SDS-PAGE; Sus scrofa [Nicot 2001]
- x * 82000, M-CPT I, SDS-PAGE; Rattus norvegicus [Eaton 2001]
- x * 82900, calculated from amino acid sequence; Megalobrama amblycephala [Lu 2016]
- x * 88000, recombinant CPT I, SDS-PAGE; Rattus norvegicus [De Vries 1997]
- x * 88200, isozymes L-CPT1 and M-CPT1; Homo sapiens [Kuhajda 2007]
- x * 90200, estimated from SDS-PAGE; Rattus norvegicus [Hada 2014]
- homotetramer; Homo sapiens [Yao 2015]
- monomer (1 * 62500, SDS-PAGE); Bos taurus [Derrick 1986]
- monomer (1 * 63500, SDS-PAGE); Bos taurus [Ramsay 1987]
- monomer (1 * 64000, peroxisomes, SDS-PAGE); Gallus gallus [Ishii 1987]
- monomer (1 * 86000, muscle, SDS-PAGE); Rattus norvegicus [Declercq 1987]
- monomer (1 * 94000, liver, SDS-PAGE); Rattus norvegicus [Declercq 1987]
- tetramer (4 * 66000, SDS-PAGE); Homo sapiens [Finocchiaro 1990]
- tetramer (4 * 69000, mitochondria); Gallus gallus [Ishii 1987]

Molecular weight:
- 3-dimensional structural model of CPT I active site based on X-ray diffraction analysis data from similar rat enoyl-CoA hydratase; Rattus norvegicus [Morillas 2001]
- CPT I is composed of different structural segments: 1. a cytosolic N-terminal domain of 46 amino acid residues, 2. 2 transmembranal parts TM1 and TM2, 3. a 27-residue loop between TM1 and 2, 4. a cytosolic catalytic C-terminal domain, amino acid sequences; Rattus norvegicus [Jackson 2000]
- amino acid composition; Bos taurus [Ramsay 1987]
- amino acid sequence of peptides; Homo sapiens [Finocchiaro 1990]
- amino acid sequence, alignment; Rattus norvegicus [Morillas 2001, Woeltje 1990a]
- enzyme migrates as part of a detergent micelle with MW of 510000 on gel filtration; Bos taurus [Clarke 1981]
- mitochondrial enzyme, 86 kDa malonyl-CoA binding protein complexed with CPT and other proteins of the beta-oxidation; Rattus norvegicus [Chung 1992]
- 150000 Da (CPT I and II, gel filtration); Rattus norvegicus [Kopec 1973]
- 20000 Da (x * 20000, CPT I and II, SDS-PAGE); Pisum sativum [Masterson 2000]
- 260000 Da (mitochondria, gel filtration); Gallus gallus [Ishii 1987]
- 274000 Da (gel filtration); Homo sapiens [Finocchiaro 1990]
- 280000-320000 Da (gel filtration); Rattus norvegicus [Miyazawa 1983]
- 30000 Da (x * 30000, SDS-PAGE); Rattus norvegicus [Console 2014]
- 430000 Da (CPTo and CPTi, gel filtration); Rattus norvegicus [Bergstrom 1980]
- 62500 Da (1 * 62500, SDS-PAGE); Bos taurus [Derrick 1986]
- 63000 Da (gel filtration); Bos taurus [Derrick 1986]
- 63500 Da (gel filtration, sucrose density gradient sedimentation); Bos taurus [Ramsay 1987]
- 64000 Da (1 * 64000, peroxisomes, SDS-PAGE); Gallus gallus [Ishii 1987]
- 66000 Da (4 * 66000, SDS-PAGE); Homo sapiens [Finocchiaro 1990]
- 66000 Da (gel filtration); Rattus norvegicus [Console 2014]
- 66000 Da (peroxisomes, gel filtration); Gallus gallus [Ishii 1987]
- 66000 Da (x * 66000, SDS-PAGE, Western blot analysis); Macrobrachium borellii [Lavarias 2009]
- 660000 Da (about, gel filtration); Bos taurus [Fiol 1988]
- 67000 Da (gel filtration); Bos taurus [Fiol 1984]
- 67000 Da (x * 67000, SDS-PAGE); Bos taurus [Clarke 1981, Ramsay 1988]
- 68000 Da (x * 68000, SDS-PAGE); Bos taurus [Kerner 1990]
- 68000 Da (x * 68000, liver, CTP II); Rattus norvegicus [Ghadiminejad 1989]
- 69000 Da (4 * 69000, mitochondria); Gallus gallus [Ishii 1987]
- 69200 Da (x * 69200, SDS-PAGE); Rattus norvegicus [Miyazawa 1983]
- 70000 Da (x * 70000, recombinant CPT II, SDS-PAGE); Rattus norvegicus [De Vries 1997]
- 75000 Da (determined by SDS-PAGE and Western Blot analysis); Rattus norvegicus [Sorokina 2007]
- 82000 Da (x * 82000, L-CPT I, SDS-PAGE); Sus scrofa [Nicot 2001]
- 82000 Da (x * 82000, M-CPT I, SDS-PAGE); Rattus norvegicus [Eaton 2001]
- 82900 Da (x * 82900, calculated from amino acid sequence); Megalobrama amblycephala [Lu 2016]
- 86000 Da (1 * 86000, muscle, SDS-PAGE); Rattus norvegicus [Declercq 1987]
- 86000 Da (86000 MW malonyl-CoA binding protein is a regulatory subunit of the carnitine palmitoyltransferase complex); Rattus norvegicus [Chung 1992]
- 88000 Da (x * 88000, recombinant CPT I, SDS-PAGE); Rattus norvegicus [De Vries 1997]
- 88200 Da (x * 88200, isozymes L-CPT1 and M-CPT1); Homo sapiens [Kuhajda 2007]
- 90200 Da (x * 90200, estimated from SDS-PAGE); Rattus norvegicus [Hada 2014]
- 94000 Da (1 * 94000, liver, SDS-PAGE); Rattus norvegicus [Declercq 1987]

pH optimum:
- pI: 6.0; Bos taurus [Ramsay 1987]
- pI: 8.5; Bos taurus [Clarke 1981]
- 6-8.5; Bos taurus [Ramsay 1987]
- 6.5-8 (mitochondrial); Gallus gallus [Ishii 1987]
- 6.8 (assay at); Rattus norvegicus [Ghadiminejad 1990]
- 6.8-7.4; Myxocyprinus asiaticus [Liu 2014]
- 7 (activity assay); Oncorhynchus mykiss, Rattus norvegicus [Morash 2008, Sadana 2007]
- 7 (assay at); Rattus norvegicus, Sus scrofa [Nicot 2002]
- 7-8.2; Bos taurus [Halperin 1979]
- 7.1 (assay at); Homo sapiens [Bruce 2007]
- 7.2 (activity assay); Rattus norvegicus [Sierra 2008]
- 7.2 (assay at); Rattus norvegicus, Felis catus [McGarry 2000, Lin 2005]
- 7.4 (assay at); Homo sapiens, Rattus norvegicus, Bos taurus, Mus musculus [Ramsay 1991, Pande 1986, Nic a'Bhaird 1998, Bentebibel 2006, Doh 2005, Wolfgang 2006]
- 7.5 (assay at); Pisum sativum, Homo sapiens [Masterson 2000, Liu 2005]
- 7.6 (assay at); Homo sapiens [Hertel 1999]
- 8; Macrobrachium borellii [Lavarias 2009]
- 8 (assay at); Bos taurus, Mus musculus, Homo sapiens [Clarke 1981, Shin 2006]
- 8.5; Homo sapiens [Finocchiaro 1990]
- 8.5 (peroxisomal); Gallus gallus [Ishii 1987]

pH range:
- 5.6-8.8 (L-CPT I); Rattus norvegicus [McGarry 2000]
- 6-8; Bos taurus, Rattus norvegicus [Fiol 1984, Lund 1987]

Temperature optimum:
- 20 °C (activity assay at room temperature); Oncorhynchus mykiss [Morash 2008]
- 22 °C (assay at); Rattus norvegicus [McGarry 2000]
- 25 °C (assay at); Bos taurus, Rattus norvegicus, Homo sapiens [Fiol 1984, Clarke 1981, Ghadiminejad 1990, Finocchiaro 1990]
- 27 °C (assay at); Pisum sativum [Masterson 2000]
- 30 °C (activity assay); Rattus norvegicus [Sierra 2008]
- 30 °C (assay at); Homo sapiens, Sus scrofa, Rattus norvegicus, Mus musculus, Felis catus [Ramsay 1991, Hertel 1999, Nicot 2001, Nicot 2002, Bentebibel 2006, Liu 2005, Lopez-Vinas 2007, Lin 2005, Doh 2005, Wolfgang 2006]
- 33 °C; Myxocyprinus asiaticus [Liu 2014]
- 34 °C; Macrobrachium borellii [Lavarias 2009]
- 37 °C (activity assay); Rattus norvegicus [Sadana 2007]
- 37 °C (assay at); Rattus norvegicus, Homo sapiens, Mus musculus [Pande 1986, Colquhoun 2002, Bruce 2007, Shin 2006]

pI:
- 5.1 (two-dimensional electrophoresis); Macrobrachium borellii [Lavarias 2009]
- 9 (calculated from amino acid sequence); Megalobrama amblycephala [Lu 2016]

pH stability:
- 7-10 (stable for 24 h at 4°C, recombinant CPT II); Rattus norvegicus [Johnson 1995]

Thermal stability:
- mutant proteins V605L, F352C, and P504L: enzyme activities of transfected cells are significantly reduced to 59.5 to 43.6% during incubation for 2 hours at 41°C, mutant protein F352C/V368I/V605L: enzyme activity of transfected cells is reduced to 19.4% during incubation for 2 hours at 41°C; Homo sapiens [Yao 2008]

Stability:
- dithiothreitol stabilizes; Bos taurus [Derrick 1986]
- fractionation causes rapid loss of CPTo activity, CPTi is relatively stable; Rattus norvegicus [Murthy 1990a]
- glycerol, 20%, stabilizes; Bos taurus [Derrick 1986]
- no loss in activity after 6 freeze/thaw cycles at -70°C or room temeprature, recombinant CPT II; Rattus norvegicus [Johnson 1995]
- quite stable at all steps of purification; Rattus norvegicus [Miyazawa 1983]
- solubilization causes rapid loss of CPTo activity, CPTi is relatively stable; Rattus norvegicus [Murthy 1990a]
- Triton X-100: erythrocyte plasma membrane enzyme is stable, enzyme from microsomes and mitochondrial outer membrane not; Homo sapiens [Ramsay 1991]

Storage:
- -20°C, several months; Rattus norvegicus [Miyazawa 1983]
- 4°C, pH 7.0-10.0, 24 h stable, recombinant CPT II; Rattus norvegicus [Johnson 1995]
- room temperature, 6.5 h, no loss in activity, recombinant CPT II; Rattus norvegicus [Johnson 1995]

Cloning:
- 2 isoforms of CPT I, liver L-CPT I, skeletal muscle M-CPT I, cloned from liver, expression in Pichia pastoris GS115, DNA sequence determination; Sus scrofa [Nicot 2001]
- a rat promoter CPT-Ialpha luciferase vector is constructed; Rattus norvegicus [Sadana 2007]
- adenovirus-mediated (over)expression in cultured fed rat hepatocyte; Rattus norvegicus [Akkaoui 2009]
- clonig of CPT I and II from liver, expression in Pichia pastoris; Rattus norvegicus [De Vries 1997]
- cloning and expression of CPT II in Escherichia coli, overexpression of CPT II in Spodoptera frugiperda Sf 9 cells via baculavirus infection, DNA sequence analysis; Rattus norvegicus [Johnson 1995]
- cloning of liver mitochondrial CPT II from genetic library, in vitro transcription and translation, DNA sequence analysis, expression in COS cells; Rattus norvegicus [Woeltje 1990a]
- construction of 6 chimeric proteins with exchanges structure segments of L-CPT I and M-CPT I, expression of chimeric mutants and wild-type isoforms in Pichia pastoris; Rattus norvegicus [Jackson 2000]
- construction of chimeric L-CPT I with deletions and exchanged C-terminal sequences between rat and pig enzymes, expression in Pichia pastoris; Rattus norvegicus, Sus scrofa [Nicot 2002]
- COS-1 cells are transiently transfected to express a fusion protein in which enhanced green fluorescent protein is fused to the C-terminus of L-CPT1. This fusion protein is localized to mitochondria, and possibly to peroxisomes, but not to the endoplasmic reticulum; Rattus norvegicus [Broadway 2003]
- CPT1c cDNA is amplified and cloned into the pBlueScript vector, sequenced and subsequently cloned into pEGFP-N3, the coding regions of CPT1a and CPT1c are cloned into vector pIRES2-EGFP, chimeras between CPT1c and CPT1a are constructed; Rattus norvegicus [Sierra 2008]
- CPTI beta is expressed in Pichia pastoris; Sus scrofa [Relat 2004]
- expressed in COS-7 cell; Homo sapiens [Yamazaki 2008, Matsuo 2010, Yao 2008]
- expressed in Escherichia coli and COS-7 cells; Rattus norvegicus [Hada 2014]
- expressed in Pichia pastoris; Homo sapiens, Sus scrofa, Drosophila melanogaster [Relat 2009, Price 2010]
- expressed in the distal hindlimb muscles of Rattus norvegicus; Homo sapiens [Bruce 2009]
- expression in Escherichia coli; Rattus norvegicus [Hostetler 2011]
- expression in Pichia pastoris; Ovis aries [Price 2003]
- expression in rat brown adipocyte cell line; Homo sapiens [Calderon-Dominguez 2016]
- expression in Saccharomyces cerevisiae; Homo sapiens [Violante 2010]
- expression of carnitine palmitoyltransferase I wild-type and mutant enzymes in Saccharomyces cerevisiae; Rattus norvegicus [Morillas 2003]
- expression of CPT I in Saccharomyces cerevisiae; Rattus norvegicus [Morillas 2001]
- expression of His-tagged L-CPT I in Pichia pastoris; Rattus norvegicus [McGarry 2000]
- expression of L-CPT I in Saccharomyces cerevisiae, recombinant and native enzyme show the same biochemical properties; Rattus norvegicus [Prip-Buus 1998]
- expression of wild-type and mutant isozyme CPT1A in Saccharomyces cerevisiae; Homo sapiens [Lopez-Vinas 2007]
- expression of wild-type and mutant isozymes M-CPT I in Pichia pastoris strain GS115; Homo sapiens [Liu 2005]
- gene CPT 1B, overexpression in isolated extensor digitorum longus, EDL, muscle strips, electrotransfection; Homo sapiens [Bruce 2007]
- gene cpt1c, expression in HEK-293T cells; Mus musculus [Wolfgang 2006]
- in vitro transcription and translation of L-CPT I; Sus scrofa [Nicot 2001]
- isozymes CPT1 and CPT2; Homo sapiens [Tamaoki 2002]
- mutant enzymes expressed in Pichia pastoris; Homo sapiens [Dai 2003]
- overexpression of isozymes M-CPT I and L-CPT I in Saccharomyces cerevisiae; Rattus norvegicus [Bentebibel 2006]
- overexpression of M-CPT I in Pichia pastoris, containing about 24 copies of the expression vector; Homo sapiens [Zhu 1997]
- quantitative expression analysis; Mus musculus [Shin 2006]
- quantitative expression analysis, expression in Huh-7 cells, treatment with clofibrate induces the enzyme expression; Homo sapiens [Shin 2006]
- recombinant adenoviruses containing cDNAs encoding rat CPT1a and rat CPT2 are constructed; Rattus norvegicus [Stefanovic-Racic 2008]

References:
[Morillas 2001] Morillas, M.; Gomez-Puertas, P.; Roca, R.; Serra, D.; Asins, G.; Valencia, A.; Hegardt, F.G. Structural model of the catalytic core of carnitine palmitoyltransferase I and carnitine octanoyltransferase (COT). Mutation of CPT 1 histidine 473 and alanine 381 and COT alanine 238 impairs the catalytic activity (2001), J. Biol. Chem., 276, 45001-45008.
[Fiol 1984] Fiol, C.J.; Bieber, L.L. Sigmoid kinetics of purified beef heart mitochondrial carnitine palmitoyltransferase. Effect of pH and malonyl-CoA (1984), J. Biol. Chem., 259, 13084-13088.
[Derrick 1986] Derrick, J.P.; Tubbs, P.K.; Ramsay, R.R. Purification and properties of an easily solubilized L-carnitine palmitoyltransferase from beef liver mitochondria (1986), Biochem. Soc. Trans., 14, 698.
[Clarke 1981] Clarke, P.R.H.; Bieber, L.L. Isolation and purification of mitochondrial carnitine octanoyltransferase activities from beef heart (1981), J. Biol. Chem., 256, 9861-9868.
[Ramsay 1988] Ramsay, R.R. The soluble carnitine palmitoyltransferase from bovine liver. A comparison with the enzymes from peroxisomes and from the mitochondrial inner membrane (1988), Biochem. J., 249, 239-245.
[Ramsay 1987] Ramsay, R.R.; Derrick, J.P.; Friend, A.S.; Tubbs, P.K. Purification and properties of the soluble carnitine palmitoyltransferase from bovine liver mitochondria (1987), Biochem. J., 244, 271-278.
[Miyazawa 1983] Miyazawa, S.; Ozaka, H.; Osumi, T.; Hashiomoto, T. Purification and properties of carnitine octanoyltransferase and carnitine palmitoyltransferase from rat liver (1983), J. Biochem., 94, 529-542.
[Fiol 1988] Fiol, C.J.; Bieber, L.L. Effects of octylglucoside and Triton X-100 on the kinetics and specificity of carnitine palmitoyltransferase (1988), Lipids, 23, 120-125.
[Murthy 1990a] Murthy, M.S.R.; Pande, S.V. Characterization of a solubilized malonyl-CoA-sensitive carnitine palmitoyltransferase from the mitochondrial outer membrane as a protein distinct from the malonyl-CoA-insensitive carnitine palmitoyltransferase of the inner membrane (1990), Biochem. J., 268, 599-604.
[Halperin 1979] Halperin, M.L.; Pande, S.V. Fatty acyl group transport into mitochondria: carnitine palmitoyl transferases EC 2.3.1.23 and the carnitine-acylcarnitine translocase (1979), Methods Enzymol., 56, 368-378.
[Ramsay 1991] Ramsay, R.R.; Mancinelli, G.; Arduini, A. Carnitine palmitoyltransferase in human erythrocyte membrane. Properties and malonyl-CoA sensitivity (1991), Biochem. J., 275, 685-688.
[Woeltje 1990a] Woeltje, K.F.; Esser, V.; Weis, B.C.; Sen, A.; Cox, W.F.; McPaul, M.J.; Slaughter, C.A.; Foster, D.W.; McGarry, J.D. Cloning, sequencing, and expression of a cDNA encoding rat liver mitochondrial carnitine palmitoyltransferase II (1990), J. Biol. Chem., 265, 10720-10725.
[Chung 1992] Chung, C.H.; Woldegiorgis, G.; Dai, G.; Shrago, E.; Bieber, L.L. Conferral of malonyl coenzyme A sensitivity to purified rat heart mitochondrial carnitine palmitoyltransferase (1992), Biochemistry, 31, 9777-9783.
[Kerner 1990] Kerner, J.; Bieber, L. Isolation of a malonyl-CoA-sensitive CPT/beta-oxidation enzyme complex from heart mitochondria (1990), Biochemistry, 29, 4326-4334.
[Ghadiminejad 1990] Ghadiminejad, I.; Saggerson, E.D. Carnitine palmitoyltransferase (CPT2) from liver mitochondrial inner membrane becomes inhibitable by malonyl-CoA if reconstituted with outer membrane malonyl-CoA binding protein (1990), FEBS Lett., 269, 406-408.
[Woldegiorgis 1992] Woldegiorgis, G.; Fibich, B.; Contreras, L.; Shrago, E. Restoration of malonyl-CoA sensitivity of soluble rat liver mitochondria carnitine palmitoyltransferase by reconstitution with a partially purified malonyl-CoA binding protein (1992), Arch. Biochem. Biophys., 295, 348-351.
[Ghadiminejad 1989] Ghadiminejad, I.; Saggerson, D. A simple method for the purification of carnitine palmitoyl transferase 2 from rat liver (1989), Biochem. Soc. Trans., 17, 348-349.
[Ishii 1987] Ishii, S.; Ishii, H.; Watanabe, T.; Suga, T. Purification and properties of peroxisomal carnitine palmitoyltransferase in chick embryo liver (1987), Biochim. Biophys. Acta, 924, 530-542.
[Pande 1986] Pande, S.V.; Murthy, M.S.R.; Noel, H. Differential effects of phosphatidylcholine and cardiolipin on carnitine palmitoyltransferase activity (1986), Biochim. Biophys. Acta, 877, 223-230.
[Bergstrom 1980] Bergstrom, J.D.; Reitz, R.C. Studies on carnitine palmitoyl transferase: the similar nature of CPTi (inner form) and CPTo (outer form) (1980), Arch. Biochem. Biophys., 204, 71-79.
[Finocchiaro 1990] Finocchiaro, G.; Colombo, I.; DiDonato, S. Purification, characterization and partial amino acid sequences of carnitine palmitoyl-transferase from human liver (1990), FEBS Lett., 274, 163-166.
[Declercq 1987] Declercq, P.E.; Falck, J.R.; Kuwajima, M.; Tyminski, H.; Foster, D.W.; McGarry, J.D. Characterization of the mitochondrial carnitine palmitoyltransferase enzyme system. I. Use of inhibitors (1987), J. Biol. Chem., 262, 9812-9821.
[Lund 1987] Lund, H. Carnitine palmitoyltransferase: characterization of a labile detergent-extracted malonyl-CoA-sensitive enzyme from rat liver mitochondria (1987), Biochim. Biophys. Acta, 918, 67-75.
[Kopec 1973] Kopec, B.; Fritz, I.B. Comparison of properties of carnitine palmitoyltransferase I with those of carnitine palmitoyltransferase II, and preparation of antibodies to carnitine palmitoyltransferases (1973), J. Biol. Chem., 248, 4069-4074.
[Johnson 1995] Johnson, T.M.; Mann, W.R.; Dragland, C.J.; Anderson, R.C.; Nemecek, G.M.; Bell, P.A. Over-expression and characterization of active recombinant rat liver carnitine palmitoyltransferase II using baculovirus (1995), Biochem. J., 309, 689-693.
[Zhu 1997] Zhu, H.; Shi, J.; Cregg, J.M.; Woldegiorgis, G. Reconstitution of highly expressed human heart muscle carnitine palmitoyltransferase I (1997), Biochem. Biophys. Res. Commun., 239, 498-502.
[De Vries 1997] De Vries, Y.; Arvidson, D.N.; Waterham, H.R.; Cregg, J.M.; Woldegiorgis, G. Functional characterization of mitochondrial carnitine palmitoyltransferases I and II expressed in the yeast Pichia pastoris (1997), Biochemistry, 36, 5285-5292.
[Nic a'Bhaird 1998] Nic a'Bhaird, N.; Yankovskaya, V.; Ramsay, R.R. Active sites residues of beef liver carnitine octanoyltransferase (COT) and carnitine palmitoyltransferase (CPT-II) (1998), Biochem. J., 330, 1029-1036.
[Prip-Buus 1998] Prip-Buus, C.; Cohen, I.; Kohl, C.; Esser, V.; McGarry, J.D.; Girard, J. Topological and functional analysis of the rat liver carnitine palmitoyltransferase 1 expressed in Saccharomyces cerevisiae (1998), FEBS Lett., 429, 173-178.
[Hertel 1999] Hertel, K.; Gellerich, F.N.; Hein, W.; Zierz, S. Kinetic investigation of carnitine palmitoyltransferases in homogenates of human skeletal muscle using L-amino-carnitine and malonyl-CoA (1999), Adv. Exp. Med. Biol., 466, 87-93.
[Jackson 2000] Jackson, V.N.; Cameron, J.M.; Fraser, F.; Zammit, V.A.; Price, N.T. Use of six chimeric proteins to investigate the role of intramolecular interactions in determining the kinetics of carnitine palmitoyltransferase I isoforms (2000), J. Biol. Chem., 275, 19560-19566.
[Masterson 2000] Masterson, C.; Wood, C. Carnitine palmitoyltransferases in pea leaf chloroplasts: partial purification, location, and properties (2000), Can. J. Bot., 78, 328-335.
[Eaton 2001] Eaton, S.; Fukumoto, K.; Paladio Duran, N.; Pierro, A.; Spitz, L.; Quant, P.A.; Bartlett, K. Carnitine palmitoyl transferase I and the control of myocardial beta-oxidation flux (2001), Biochem. Soc. Trans., 29, 245-250.
[Nicot 2001] Nicot, C.; Hegardt, F.G.; Woldegiorgis, G.; Haro, D.; Marrero, P.F. Pig liver carnitine palmitoyltransferase I, with low Km for carnitine and high sensitivity to malonyl-CoA inhibition, is a natural chimera of rat liver and muscle enzymes (2001), Biochemistry, 40, 2260-2266.
[Colquhoun 2002] Colquhoun, A. Gamma-linolenic acid alters the composition of mitochondrial membrane subfractions, decreases outer mitochondrial membrane binding of hexokinase and alters carnitine palmitoyltransferase I properties in the Walker 256 rat tumour (2002), Biochim. Biophys. Acta, 1583, 74-84.
[Nicot 2002] Nicot, C.; Relat, J.; Woldegiorgis, G.; Haro, D.; Marrero, P.F. Pig liver carnitine palmitoyltransferase: chimera studies show that both the N- and C-terminal regions of the enzyme are important for the unusual high malonyl-CoA sensitivity (2002), J. Biol. Chem., 277, 10044-10049.
[McGarry 2000] McGarry, J.D.; Brown, N.F. Reconstitution of purified, active and malonyl-CoA-sensitive rat liver carnitine palmitoyltransferase I: relationship between membrane environment and malonyl-CoA sensitivity (2000), Biochem. J., 349, 179-187.
[Dai 2003] Dai, J.; Zhu, H.; Woldegiorgis, G. Leucine-764 near the extreme C-terminal end of carnitine palmitoyltransferase I is important for activity (2003), Biochem. Biophys. Res. Commun., 301, 758-763.
[Broadway 2003] Broadway, N.M.; Pease, R.J.; Birdsey, G.; Shayeghi, M.; Turner, N.A.; David Saggerson, E. The liver isoform of carnitine palmitoyltransferase 1 is not targeted to the endoplasmic reticulum (2003), Biochem. J., 370, 223-231.
[Price 2003] Price, N.T.; Jackson, V.N.; van der Leij, F.R.; Cameron, J.M.; Travers, M.T.; Bartelds, B.; Huijkman, N.C.; Zammit, V.A. Cloning and expression of the liver and muscle isoforms of ovine carnitine palmitoyltransferase 1: residues within the N-terminus of the muscle isoform influence the kinetic properties of the enzyme (2003), Biochem. J., 372, 871-879.
[Relat 2004] Relat, J.; Nicot, C.; Gacias, M.; Woldegiorgis, G.; Marrero, P.F.; Haro, D. Pig muscle carnitine palmitoyltransferase I (CPTI beta), with low Km for carnitine and low sensitivity to malonyl-CoA inhibition, has kinetic characteristics similar to those of the rat liver (CPTI alpha) enzyme (2004), Biochemistry, 43, 12686-12691.
[Morillas 2003] Morillas, M.; Gomez-Puertas, P.; Bentebibel, A.; Selles, E.; Casals, N.; Valencia, A.; Hegardt, F.G.; Asins, G.; Serra, D. Identification of conserved amino acid residues in rat liver carnitine palmitoyltransferase I critical for malonyl-CoA inhibition (2003), J. Biol. Chem., 278, 9058-9063.
[Bruce 2007] Bruce, C.R.; Brolin, C.; Turner, N.; Cleasby, M.E.; van der Leij, F.R.; Cooney, G.J.; Kraegen, E.W. Overexpression of carnitine palmitoyltransferase I in skeletal muscle in vivo increases fatty acid oxidation and reduces triacylglycerol esterification (2007), Am. J. Physiol. Endocrinol. Metab., 292, E1231-E1237.
[Bentebibel 2006] Bentebibel, A.; Sebastian, D.; Herrero, L.; Lopez-Vinas, E.; Serra, D.; Asins, G.; Gomez-Puertas, P.; Hegardt, F.G. Novel effect of C75 on carnitine palmitoyltransferase I activity and palmitate oxidation (2006), Biochemistry, 45, 4339-4350.
[Tamaoki 2002] Tamaoki, Y.; Kimura, M.; Hasegawa, Y.; Iga, M.; Inoue, M.; Yamaguchi, S. A survey of Japanese patients with mitochondrial fatty acid beta-oxidation and related disorders as detected from 1985 to 2000 (2002), Brain Dev., 24, 675-680.
[Kuhajda 2007] Kuhajda, F.P.; Ronnett, G.V. Modulation of carnitine palmitoyltransferase-1 for the treatment of obesity (2007), Curr. Opin. Investig. Drugs, 8, 312-317.
[Shin 2006] Shin, E.S.; Cho, S.Y.; Lee, E.H.; Lee, S.J.; Chang, I.S.; Lee, T.R. Positive regulation of hepatic carnitine palmitoyl transferase 1A (CPT1A) activities by soy isoflavones and L-carnitine (2006), Eur. J. Nutr., 45, 159-164.
[Liu 2005] Liu, H.; Zheng, G.; Treber, M.; Dai, J.; Woldegiorgis, G. Cysteine-scanning mutagenesis of muscle carnitine palmitoyltransferase I reveals a single cysteine residue (Cys-305) is important for catalysis (2005), J. Biol. Chem., 280, 4524-4531.
[Lopez-Vinas 2007] Lopez-Vinas, E.; Bentebibel, A.; Gurunathan, C.; Morillas, M.; de Arriaga, D.; Serra, D.; Asins, G.; Hegardt, F.G.; Gomez-Puertas, P. Definition by functional and structural analysis of two malonyl-CoA sites in carnitine palmitoyltransferase 1A (2007), J. Biol. Chem., 282, 18212-18224.
[Lin 2005] Lin, X.; House, R.; Odle, J. Ontogeny and kinetics of carnitine palmitoyltransferase in liver and skeletal muscle of the domestic felid (Felis domestica) (2005), J. Nutr. Biochem., 16, 331-338.
[Doh 2005] Doh, K.O.; Kim, Y.W.; Park, S.Y.; Lee, S.K.; Park, J.S.; Kim, J.Y. Interrelation between long-chain fatty acid oxidation rate and carnitine palmitoyltransferase 1 activity with different isoforms in rat tissues (2005), Life Sci., 77, 435-443.
[Wolfgang 2006] Wolfgang, M.J.; Kurama, T.; Dai, Y.; Suwa, A.; Asaumi, M.; Matsumoto, S.; Cha, S.H.; Shimokawa, T.; Lane, M.D. The brain-specific carnitine palmitoyltransferase-1c regulates energy homeostasis (2006), Proc. Natl. Acad. Sci. USA, 103, 7282-7287.
[Stefanovic-Racic 2008] Stefanovic-Racic, M.; Perdomo, G.; Mantell, B.S.; Sipula, I.J.; Brown, N.F.; ODoherty, R.M. A moderate increase in carnitine palmitoyltransferase 1a activity is sufficient to substantially reduce hepatic triglyceride levels (2008), Am. J. Physiol. Endocrinol. Metab., 294, E969-E977.
[Morash 2008] Morash, A.J.; Kajimura, M.; McClelland, G.B. Intertissue regulation of carnitine palmitoyltransferase I (CPTI): mitochondrial membrane properties and gene expression in rainbow trout (Oncorhynchus mykiss) (2008), Biochim. Biophys. Acta, 1778, 1382-1389.
[Sorokina 2007] Sorokina, N.; ODonnell, J.M.; McKinney, R.D.; Pound, K.M.; Woldegiorgis, G.; LaNoue, K.F.; Ballal, K.; Taegtmeyer, H.; Buttrick, P.M.; Lewandowski, E.D. Recruitment of compensatory pathways to sustain oxidative flux with reduced carnitine palmitoyltransferase I activity characterizes inefficiency in energy metabolism in hypertrophied hearts (2007), Circulation, 115, 2033-2041.
[Sierra 2008] Sierra, A.Y.; Gratacos, E.; Carrasco, P.; Clotet, J.; Urena, J.; Serra, D.; Asins, G.; Hegardt, F.G.; Casals, N. CPT1c is localized in endoplasmic reticulum of neurons and has carnitine palmitoyltransferase activity (2008), J. Biol. Chem., 283, 6878-6885.
[Sadana 2007] Sadana, P.; Zhang, Y.; Song, S.; Cook, G.A.; Elam, M.B.; Park, E.A. Regulation of carnitine palmitoyltransferase I (CPT-Ialpha) gene expression by the peroxisome proliferator activated receptor gamma coactivator (PGC-1) isoforms (2007), Mol. Cell. Endocrinol., 267, 6-16.
[Yamazaki 2008] Yamazaki, N.; Matsuo, T.; Kurata, M.; Suzuki, M.; Fujiwaki, T.; Yamaguchi, S.; Terada, H.; Shinohara, Y. Substitutions of three amino acids in human heart/muscle type carnitine palmitoyltransferase I caused by single nucleotide polymorphisms (2008), Biochem. Genet., 46, 54-63.
[Matsuo 2010] Matsuo, T.; Yamamoto, A.; Yamamoto, T.; Otsuki, K.; Yamazaki, N.; Kataoka, M.; Terada, H.; Shinohara, Y. Replacement of C305 in Heart/Muscle-Type Isozyme of Human Carnitine Palmitoyltransferase I with Aspartic Acid and Other Amino Acids (2010), Biochem. Genet., 48, 193-201.
[Akkaoui 2009] Akkaoui, M.; Cohen, I.; Esnous, C.; Lenoir, V.; Sournac, M.; Girard, J.; Prip-Buus, C. Modulation of the hepatic malonyl-CoA-carnitine palmitoyltransferase 1A partnership creates a metabolic switch allowing oxidation of de novo fatty acids (2009), Biochem. J., 420, 429-438.
[Lavarias 2009] Lavarias, S.; Pasquevich, M.Y.; Dreon, M.S.; Heras, H. Partial characterization of a malonyl-CoA-sensitive carnitine O-palmitoyltransferase I from Macrobrachium borellii (Crustacea: Palaemonidae) (2009), Comp. Biochem. Physiol. B, 152, 364-369.
[Bruce 2009] Bruce, C.R.; Hoy, A.J.; Turner, N.; Watt, M.J.; Allen, T.L.; Carpenter, K.; Cooney, G.J.; Febbraio, M.A.; Kraegen, E.W. Overexpression of carnitine palmitoyltransferase-1 in skeletal muscle is sufficient to enhance fatty acid oxidation and improve high-fat diet-induced insulin resistance (2009), Diabetes, 58, 550-558.
[Relat 2009] Relat, J.; Pujol-Vidal, M.; Haro, D.; Marrero, P.F. A characteristic Glu17 residue of pig carnitine palmitoyltransferase 1 is responsible for the low Km for carnitine and the low sensitivity to malonyl-CoA inhibition of the enzyme (2009), FEBS J., 276, 210-218.
[Yao 2008] Yao, D.; Mizuguchi, H.; Yamaguchi, M.; Yamada, H.; Chida, J.; Shikata, K.; Kido, H. Thermal instability of compound variants of carnitine palmitoyltransferase II and impaired mitochondrial fuel utilization in influenza-associated encephalopathy (2008), Hum. Mutat., 29, 718-727.
[Price 2010] Price, N.T.; Jackson, V.N.; Muller, J.; Moffat, K.; Borthwick, K.L.; Orton, T.; Zammit, V.A. Alternative exon usage in the single carnitine palmitoyltransferase 1 (CPT 1) gene of drosophila generates functional diversity in the kinetic properties of the enzyme. Differential expression of alternatively spliced variants in drosophila tissues (2010), J. Biol. Chem., 285, 7857-7865.
[Violante 2010] Violante, S.; Ijlst, L.; van Lenthe, H.; de Almeida, I.T.; Wanders, R.J.; Ventura, F.V. Carnitine palmitoyltransferase 2: New insights on the substrate specificity and implications for acylcarnitine profiling (2010), Biochim. Biophys. Acta, 1802, 728-732.
[Lee 2011] Lee, K.; Kerner, J.; Hoppel, C.L. Mitochondrial carnitine palmitoyltransferase 1a (CPT1a) is part of an outer membrane fatty acid transfer complex (2011), J. Biol. Chem., 286, 25655-25662.
[Hostetler 2011] Hostetler, H.A.; Lupas, D.; Tan, Y.; Dai, J.; Kelzer, M.S.; Martin, G.G.; Woldegiorgis, G.; Kier, A.B.; Schroeder, F. Acyl-CoA binding proteins interact with the acyl-CoA binding domain of mitochondrial carnitine palmitoyl transferase I (2011), Mol. Cell. Biochem., 355, 135-148.
[Hada 2014] Hada, T.; Yamamoto, T.; Yamamoto, A.; Ohkura, K.; Yamazaki, N.; Takiguchi, Y.; Shinohara, Y. Comparison of the catalytic activities of three isozymes of carnitine palmitoyltransferase 1 expressed in COS7 cells (2014), Appl. Biochem. Biotechnol., 172, 1486-1496.
[Lu 2016] Lu, K.L.; Zhang, D.D.; Wang, L.N.; Xu, W.N.; Liu, W.B. Molecular characterization of carnitine palmitoyltransferase IA in Megalobrama amblycephala and effects on its expression of feeding status and dietary lipid and berberine (2016), Comp. Biochem. Physiol. B, 191, 20-25.
[Liu 2014] Liu, C.X.; Luo, Z.; Hu, W.; Tan, X.Y.; Zheng, J.L.; Chen, Q.L.; Zhu, Q.L. Kinetics of carnitine palmitoyltransferase I (CPT I) in Chinese sucker (Myxocyprinus asiaticus) change with its development (2014), Lipids, 49, 173-181.
[Console 2014] Console, L.; Giangregorio, N.; Indiveri, C.; Tonazzi, A. Carnitine/acylcarnitine translocase and carnitine palmitoyltransferase 2 form a complex in the inner mitochondrial membrane (2014), Mol. Cell. Biochem., 394, 307-314.
[Yao 2015] Yao, M.; Cai, M.; Yao, D.; Xu, X.; Yang, R.; Li, Y.; Zhang, Y.; Kido, H.; Yao, D. Abbreviated half-lives and impaired fuel utilization in carnitine palmitoyltransferase II variant fibroblasts (2015), PLoS ONE, 10, e0119936.
[Calderon-Dominguez 2016] Calderon-Dominguez, M.; Sebastian, D.; Fucho, R.; Weber, M.; Mir, J.F.; Garcia-Casarrubios, E.; Obregon, M.J.; Zorzano, A.; Valverde, A.M.; Serra, D.; Herrero, L. Carnitine palmitoyltransferase 1 increases lipolysis, UCP1 protein expression and mitochondrial activity in brown adipocytes (2016), PLoS ONE, 11, e0159399 .